A compound

[Properties]
- Formula: C17H23NO3
- Exact mass: 289.1678
- Mol weight: 289.37

The compound described above: 3-Ethyl-1,3,4,6,7,11b-hexahydro-9,10-dimethoxy-2H-benzo[a]quinolizin-2-one
KEGG compound C14908

[Cross-references]
- PubChem: 17395906
- ChEBI: 79434
- J-GLOBAL: J2.790.423H
